MNXR171752: reaction in the MetaNetX namespace

Reaction: NADH (MNXM10) + H(+) (MNXM1) + 2-deoxy-6-phospho-D-glucono-1,5-lactone (MNXM747934) = 2-deoxy-D-glucose 6-phosphate (MNXM730537) + NAD(+) (MNXM8)
Mass and charge balanced.
Compounds:
- NADH (MNXM10; chebi:57945), C21H27N7O14P2, charge -2, SMILES NC(=O)C1=CN([C@@H]2O[C@H](COP(=O)([O-])OP(=O)([O-])OC[C@H]3O[C@@H](N4C=NC5=C4N=CN=C5N)[C@H](O)[C@@H]3O)[C@@H](O)[C@H]2O)C=CC1
- H(+) (MNXM1; mnx:PROTON), H, charge 1, SMILES [H+]
- 2-deoxy-6-phospho-D-glucono-1,5-lactone (MNXM747934; chebi:145420), C6H9O8P, charge -2, SMILES O=C1C[C@@H](O)[C@H](O)[C@@H](COP(=O)([O-])[O-])O1
- 2-deoxy-D-glucose 6-phosphate (MNXM730537; chebi:84760), C6H11O8P, charge -2, SMILES O=P([O-])([O-])OC[C@H]1OC(O)C[C@@H](O)[C@@H]1O
- NAD(+) (MNXM8; chebi:57540), C21H26N7O14P2, charge -1, SMILES NC(=O)C1=CC=C[N+]([C@@H]2O[C@H](COP(=O)([O-])OP(=O)([O-])OC[C@H]3O[C@@H](N4C=NC5=C4N=CN=C5N)[C@H](O)[C@@H]3O)[C@@H](O)[C@H]2O)=C1

The same reaction in each source database:
- Rhea 62064: 2-deoxy-D-glucose 6-phosphate + NAD(+) = 2-deoxy-6-phospho-D-glucono-1,5-lactone + NADH + H(+)
